PIPOX (Homo sapiens): relations recorded in PathBank
The pairs below are inferred automatically from reactions and complexes. Any citations are for those, not for the pair itself.

PIPOX catalyses a step that precedes the step catalysed by CAT [PMID 1999334, 8769411, 10642506, 10656833, 10666617, 10772957 and 6 more]; DDO; TYRP1.